Glycyrrhizin as a Nitric Oxide Regulator in Cancer Chemotherapy
Glycyrrhizin as a Nitric Oxide Regulator in Cancer Chemotherapy. Minsu Kim, et al. Cancers (Basel). 2021 Nov;13(22):5762. PMC8616433, F4

GL metabolism and activities. Image created with BioRender icons. (a) GL can be hydrolyzed to GA. (b) GL inhibits the cell cycle and ERK and EGFR phosphorylation and activates p53; GL inhibits the C2 pathway and production of ROS and inflammatory cytokines.

Text mining of the figure suggests these Homo sapiens genes: HMGB1, C2, EGFR
Text mining of the figure suggests these Mus musculus genes: oh, Hmgb1, C2, sgl, Egfr
